VAC14 (Homo sapiens): relations recorded in PathBank
Pathway Commons derived these pairs by rule from the database's reactions. Any PMIDs belong to those reactions, and may not test the pair.

VAC14 catalyses a step that follows the step catalysed by SYNJ1.
VAC14 catalyses a step that precedes the step catalysed by PIP4K2A; PIP5K1A.